Organism: Homo sapiens

Ligands in cell-cell communication lists:
1. CD58 (Lymphocyte function-associated antigen 3): listed by CellPhoneDB (via LIANA), CellPhoneDB v5, CellTalkDB, Cellinker (via LIANA), ConnectomeDB2025, ICELLNET (via LIANA), ICELLNET v2, LIANA consensus, LRdb, NicheNet v1, NicheNet v2, OmniPath ligrecextra, connectomeDB2020; ligand-receptor; plasma membrane ligand; stimulation; PMID 23602662, 7544396, 7525848, 30368623, 1377404, 29904386, 11575926, 21982860, 16189514, 10380930
2. CD48 (CD48 antigen): listed by Baccin 2019 (via LIANA), ConnectomeDB2025, ICELLNET (via LIANA), ICELLNET v2, LIANA consensus, LRdb, NicheNet v2, OmniPath ligrecextra, connectomeDB2020; SLAM; plasma membrane ligand; inferred from the human pair; PMID 7691954, 18287277, 23470321, 12356317, 16189514, 26794910
3. CD59 (CD59 glycoprotein): listed by CellTalkDB, Cellinker (via LIANA), ConnectomeDB2025, ICELLNET v2, LIANA consensus, LRdb, NicheNet v2, connectomeDB2020; secreted ligand; PMID 1377404, 1385156
4. NLGN3 (Neuroligin-3): listed by NicheNet v2
5. PTPRC (Receptor-type tyrosine-protein phosphatase C): listed by NicheNet v1; predicted

Receptor: CD2
Protein name: T-cell surface antigen CD2